Fatty acid biosynthesis in Staphylococcus aureus (strain JH1)

Class: Lipid metabolism

Member: Acyl carrier protein, gene acpP (SaurJH1_1316), UniProt A6U151
  Location: Cytoplasm
  Function: Carrier of the growing fatty acid chain in fatty acid biosynthesis.
  Evidence for the pathway: by sequence model
Member: Beta-ketoacyl-[acyl-carrier-protein] synthase III, gene fabH (SaurJH1_1001), UniProt A6U089, EC 2.3.1.180
  malonyl-[ACP] + acetyl-CoA + H(+) = 3-oxobutanoyl-[ACP] + CO2 + CoA [RHEA:12080]
  Location: Cytoplasm
  Evidence for the pathway: by sequence model
